Targeting the MYC Ubiquitination-Proteasome Degradation Pathway for Cancer Therapy
Targeting the MYC Ubiquitination-Proteasome Degradation Pathway for Cancer Therapy. Xiao-Xin Sun, et al. Front Oncol. 2021;11:679445. PMC8226175, F1

Regulation of MYC by Ub ligases, deubiquitinating enzymes (DUBs), and SUMO protease. Shown are the known Ub ligases (left) mediating MYC ubiquitination, DUBs (upper right) for MYC deubiquitination and SENP1 (lower right) that deSUMOylates and stabilizes MYC. The arrows indicate positive regulation of MYC activity whereas the bars indicate the inhibition. Small molecule inhibitors targeting the indicated Ub ligases, DUBs, and SENP1 are indicated.

Candidate Homo sapiens genes, from OCR of the figure and alias matching: TRIM32, ELL, SPOP, RLIM, UBR5, HUWE1, RNF4, FBXL16, MYC, USP28, USP36, USP13, USP7, USP37, USP22, SENP1
